Mib2 (MGI:MGI:2679684)
Organism: Mus musculus
Type: Gene Ontology causal activity model

Annotated activities:
- Mib2 acts causally upstream of or within protein ubiquitination [direct assay: PMID 15824097]
- Mib2 has protein binding; input Tm9sf5 [physical interaction: PMID 34635817]
- Mib2 has protein binding; input Notch2 [physical interaction: PMID 34635817]
- Mib2 has ubiquitin protein ligase activity [direct assay: PMID 15824097]
- Mib2 has ubiquitin-protein transferase activity; part of protein ubiquitination (input Dll3) [direct assay: PMID 34635817]
Other statements:
- Mib2 (located in early endosome) [direct assay: PMID 15824097]
- Mib2 (located in plasma membrane (part of oocyte)) [direct assay: PMID 34635817]
- Mib2 (part of ubiquitin ligase complex) [direct assay: PMID 15824097]